B4GALT1
Type: protein
Organism: Homo sapiens
Identifier: P15291
Protein name: Beta-1,4-galactosyltransferase 1

Targets:
B4GALT1 is a component of Lactose synthase complex (complex). PMID 34125364
B4GALT1 up-regulates the quantity of UDP(3-) (small molecule) by chemical modification. PMID 16157350
B4GALT1 up-regulates the quantity of lactose (small molecule) by chemical modification. PMID 16157350
B4GALT1 down-regulates the quantity of D-glucopyranose (small molecule) by chemical modification. PMID 16157350
B4GALT1 down-regulates the quantity of UDP-D-galactose (small molecule) by chemical modification. PMID 16157350